C37-hydroxyphthioceranyl-PKS2 (cpd36432) in ModelSEED biochemistry

formula C51H98N3O10PR2S, charge 0; SMILES *[NH2+][C@@H](COP(=O)([O-])OCC(C)(C)[C@@H](O)C(=O)NCCC(=O)NCCSC(=O)[C@@H](C)C[C@@H](C)C[C@@H](C)C[C@@H](C)C[C@@H](C)C[C@@H](C)C[C@@H](C)[C@H](O)CCCCCCCCCCCCCCC)C(*)=O

Synonyms: a C37-hydroxyphthioceranyl-[(hydroxy)phthioceranic acid synthase]

MetaCyc C37-hydroxyphthioceranyl-PKS2

Formed in:
- 13 NADPH + 20 H+ + 7 D-methylmalonyl-CoA + Palmitoyl-ACP <=> 6 H2O + 13 NADP + 7 CoA + 7 CO2 + C37-hydroxyphthioceranyl-PKS2 (rxn43893)
Consumed in:
- 2'-palmitoyl-2-O-sulfo-alpha,alpha-trehalose + C37-hydroxyphthioceranyl-PKS2 <=> ACP + 2',3'-diacyl-alpha,alpha-trehalose-2-sulfate (rxn43593, EC 2.3.1.db)